Organism: Candida albicans (strain SC5314 / ATCC MYA-2876) (Yeast)

Sub-pathway: XMP from IMP
Step 1 of 1: Inosine-5'-monophosphate dehydrogenase, gene IMH3 (CAALFM_C206390CA), UniProt Q59Q46, EC 1.1.1.205
  IMP + NAD(+) + H2O = XMP + NADH + H(+) [RHEA:11708]
  Cofactors: K(+)
  Regulation: Mycophenolic acid (MPA) is a non-competitive inhibitor that prevents formation of the closed enzyme conformation by binding to the same site as the amobile flap. In contrast, mizoribine monophosphate (MZP) is a competitive inhibitor that induces the closed conformation. MPA is a potent inhibitor of mammalian IMPDHs but a poor inhibitor of the bacterial enzymes. MZP is a more potent inhibitor of bacterial IMPDH. Also inhibited by ADP.
  Location: Cytoplasm
  Function: Catalyzes the conversion of inosine 5'-phosphate (IMP) to xanthosine 5'-phosphate (XMP), the first committed and rate-limiting step in the de novo synthesis of guanine nucleotides, and therefore plays an important role in the regulation of cell growth.
  Evidence for the pathway: by sequence model

Pathway: XMP biosynthesis via de novo pathway (purine metabolism) in Candida albicans (strain SC5314 / ATCC MYA-2876) (Yeast).
